EC 2.7.7.77, molybdenum cofactor guanylyltransferase (SABIO-RK enzyme)
Other names: GTP:molybdenum cofactor guanylyltransferase; MobA (gene name); MoCo guanylyltransferase
Class: Transferases > Transferring phosphorous-containing groups > Nucleotidyltransferases

Reactions measured:
- CTP + Mo-Molybdopterin <-> Diphosphate + Mo-molybdopterin cytosine dinucleotide
- GTP + Mo-Molybdopterin <-> Diphosphate + Mo-molybdopterin guanine dinucleotide
- GTP + Mo-Molybdopterin <-> Diphosphate + Mo-molybdopterin cytosine dinucleotide
- GTP + MobA-M1-M2 <-> Enzyme-ligand complex
- CTP + MobA-M1-M2 <-> Enzyme-ligand complex
- GTP + MobA-M1 <-> Enzyme-ligand complex
- GTP + MobA-M2 <-> Enzyme-ligand complex
- GTP + MobA <-> Enzyme-ligand complex
- GTP + N-MobA-C-MocA <-> Enzyme-ligand complex
- PaoD + N-MobA-C-MocA <-> Enzyme-ligand complex
- MobA-M1-M2 + TorD <-> Enzyme-ligand complex
- apoTorA + MobA-M1-M2 <-> Enzyme-ligand complex
- MobA-M1 + TorD <-> Enzyme-ligand complex
- apoTorA + MobA-M1 <-> Enzyme-ligand complex
- MobA-M2 + TorD <-> Enzyme-ligand complex
- apoTorA + MobA-M2 <-> Enzyme-ligand complex
- TorD + MobA <-> Enzyme-ligand complex
- apoTorA + MobA <-> Enzyme-ligand complex